Methylglyoxal degradation in Pseudomonas fluorescens (strain ATCC BAA-477 / NRRL B-23932 / Pf-5)

Class: Secondary metabolite metabolism

Sub-pathway: (R)-lactate from methylglyoxal
Step 2 of 2: Hydroxyacylglutathione hydrolase, gene gloB (PFL_3299), UniProt Q4KBH9, EC 3.1.2.6
  an S-(2-hydroxyacyl)glutathione + H2O = a 2-hydroxy carboxylate + glutathione + H(+) [RHEA:21864]
  Cofactors: Zn(2+)
  Function: Thiolesterase that catalyzes the hydrolysis of S-D-lactoyl-glutathione to form glutathione and D-lactic acid.
  Evidence for the pathway: by sequence model
